A pathway in Homo sapiens.

Interactions (the order is not curated; it follows the arrows of the diagram):
1. glucose -> glucose (catalysed by SLC2A1:SLC2A3 complex; PMID 23630460)
2. glucose stimulates [Glycolysis]
3. [Glycolysis] -> 3PG (dashed line)
4. 3PG stimulates [Glycolysis]
5. 3PG + NAD+ => PHP + (H⁺, NADH) (catalysed by PHGDH; PMID 33511116)
6. [Glycolysis] -> pyruvate (dashed line)
7. pyruvate => Acetyl-CoA (catalysed by PDHA1:DLAT:DLD complex; PMID 33511116)
8. Acetyl-CoA stimulates [TCA cycle]
9. [TCA cycle] -> 2-oxoglutarate (dashed line)
10. 2-oxoglutarate + L-Aspartate -> glutamate (catalysed by GOT1; PMID 30459650)
11. glutamate => glutamine (catalysed by GS (GLUL); PMID 30459650, 33050345)
12. glutamine -> glutamine (catalysed by SLC38A5:SLC38A3 complex, SLC38A1:SLC38A2 complex; PMID 30459650)
13. glutamine => glutamate (catalysed by GLS:GLS2 complex; PMID 30459650, 33511116)
14. glutamate -> glutamate [vesicle] (catalysed by SLC17A6:SLC17A7 complex; inhibited by GRM8:GRM7:GRM4:GRM2 complex)
15. PHP + glutamate => 3-Phosphoserine + 2-ketoglutarate (catalysed by PSAT1; PMID 33511116)
16. 3-Phosphoserine -> L-serine (catalysed by PSPH; PMID 33511116)
17. L-serine -> L-serine (catalysed by SLC7A10, SLC1A4; PMID 29018191)
18. L-serine => D-serine (catalysed by SRR; PMID 29018191, 23630460, 30459650)
19. L-serine => Glycine (catalysed by SHMT1:SHMT2 complex; PMID 33511116)
20. L-serine => D-serine (catalysed by SRR; PMID 29018191, 23630460)
21. D-serine -> D-serine (catalysed by SLC1A4, SLC7A10; PMID 29018191)
22. D-serine + Glycine -> (Glycine, D-serine) (catalysed by SLC7A10)
23. D-serine => 2-oxoglutarate + (NH3(+), H2O2) (catalysed by DAO; PMID 19909229)
24. D-serine -> D-serine [vesicle] (PMID 29018191)
25. (Glycine, D-serine) stimulates GRIN1:GRIN2A:GRIN2D:GRIN2C:GRIN3B:GRIN2B:GRIN3A complex
26. GRIN1:GRIN2A:GRIN2D:GRIN2C:GRIN3B:GRIN2B:GRIN3A complex stimulates Ca²⁺ (PMID 22287959)
27. Ca²⁺ stimulates PRKCG:PRKCB:PRKCA complex
28. Ca²⁺ stimulates CALM1 (PMID 22287959)
29. PRKCG:PRKCB:PRKCA complex stimulates GRIN1:GRIN2A:GRIN2D:GRIN2C:GRIN3B:GRIN2B:GRIN3A complex
30. CALM1 stimulates CAMK2A:CAMK2G:CAMK2B:CAMK2D complex (PMID 22287959)
31. CALM1 stimulates PP3 (inhibited by cAMP; PMID 21779718)
32. CALM1 stimulates cAMP (catalysed by ADCY1:ADCY3:ADCY8 complex; PMID 22287959)
33. CALM1 stimulates CAMKK2:CAMKK1 complex (PMID 11403878)
34. PP3 stimulates PPP1CC:PPP1CB:PPP1CA complex (PMID 21779718)
35. PP3 stimulates CFL1
36. PPP1CC:PPP1CB:PPP1CA complex stimulates [Long term depression] (PMID 21779718)
37. CFL1 stimulates Spine shrinkage
38. cAMP stimulates PRKACA (PMID 22287959)
39. PRKACA stimulates [MAPK Signaling Pathway] (PMID 22287959)
40. PRKACA stimulates CREB1
41. [MAPK Signaling Pathway] -> MAPK1:MAPK3 complex (dashed line)
42. MAPK1:MAPK3 complex stimulates CREB1
43. MAPK1:MAPK3 complex -| NSMF (PMID 20842175)
44. NSMF -| CREB1
45. CAMKK2:CAMKK1 complex stimulates CAMK4 (PMID 11403878)
46. CAMK4 stimulates CREB1 (PMID 22287959)
47. Mg²⁺ stimulates PSPH (PMID 15291819)
48. DISC1 modifies SRR (PMID 27187935)
49. vesicle -> glutamate (dashed line; PMID 29018191)
50. glutamate stimulates SLC1A6:SLC1A1 complex
51. glutamate stimulates GRM8:GRM7:GRM4:GRM2 complex
52. glutamate stimulates GRIK4:GRIK3:GRIK5:GRIK2:GRIK1 complex
53. glutamate stimulates GRIA3:GRIA4:GRIA2:GRIA1 complex
54. glutamate stimulates GRM1:GRM5 complex
55. glutamate stimulates GRIN1:GRIN2A:GRIN2D:GRIN2C:GRIN3B:GRIN2B:GRIN3A complex
56. glutamate => glutamate (catalysed by SLC1A2:SLC1A3 complex)
57. glutamate stimulates TRPM4:GRIN2B:GRIN1:GRIN2C:GRIN2D complex
58. SLC1A6:SLC1A1 complex -> glutamate
59. GRIK4:GRIK3:GRIK5:GRIK2:GRIK1 complex stimulates [Depolarisation]
60. GRIA3:GRIA4:GRIA2:GRIA1 complex => GRIA3:GRIA4:GRIA2:GRIA1 complex (stimulated by CAMK2A:CAMK2G:CAMK2B:CAMK2D complex, PRKCG:PRKCB:PRKCA complex; inhibited by PPP1CC:PPP1CB:PPP1CA complex; PMID 21779718)
61. GRIA3:GRIA4:GRIA2:GRIA1 complex stimulates [Depolarisation]
62. GRM1:GRM5 complex stimulates PLCB2:PLCB1:PLCB3:PLCB4 complex (PMID 22287959)
63. PLCB2:PLCB1:PLCB3:PLCB4 complex stimulates (1,3-diglycerides, 1,2-diglycerides) (PMID 22287959)
64. (1,3-diglycerides, 1,2-diglycerides) stimulates PRKCG:PRKCB:PRKCA complex (PMID 22287959)
65. TRPM4:GRIN2B:GRIN1:GRIN2C:GRIN2D complex -| [MAPK Signaling Pathway] (PMID 33050345)
66. TRPM4:GRIN2B:GRIN1:GRIN2C:GRIN2D complex stimulates NSMF (PMID 24742457, 20842175)
67. TRPM4:GRIN2B:GRIN1:GRIN2C:GRIN2D complex stimulates [Apoptosis] (PMID 20842175)
68. Glycine -> Glycine (catalysed by SLC6A9)
69. Glycine => Glycine (catalysed by SLC6A9)
70. SMAD7 drives transcription or translation of SMAD7 (stimulated by SMAD2:SMAD3:SMAD4 complex; PMID 17440456)
71. SMAD7 -| TRAF5 (PMID 17440456)
72. TRAF5 stimulates NFKB2:NFKB1 complex (PMID 17440456)
73. NFKB2:NFKB1 complex -| SLC1A2:SLC1A3 complex
74. GFAP drives transcription or translation of GFAP (stimulated by STAT3)
75. GFAP stimulates Mechanical Strength
76. SOCS3 drives transcription or translation of SOCS3 (stimulated by STAT1; inhibited by STAT3; PMID 33510058)
77. SOCS3 -| JAK1 (PMID 33510058)
78. JAK1 stimulates STAT3 (PMID 33510058)
79. STAT3 stimulates [Cell Survival]
80. (TGFB1, TGFB2, TGFB3, BDNF, NGF, FGF2) -> NGF:BDNF:TGFB1:TGFB2:FGF2:TGFB3 complex
81. NGF:BDNF:TGFB1:TGFB2:FGF2:TGFB3 complex stimulates ([Cell survival], [Neuroprotection]) (PMID 32932623)
82. TGFB1 drives transcription or translation of TGFB1 (stimulated by STAT6; PMID 23087426)
83. TGFB2 drives transcription or translation of TGFB2 (stimulated by STAT6; PMID 23087426)
84. (NGF, NOS1, TNF, IL6) -> (nitric oxide, IL1B, TNF, IL6) (PMID 33239064)
85. (nitric oxide, IL1B, TNF, IL6) -| ([Cell survival], [Neuroprotection]) (PMID 32932623)
86. NGF drives transcription or translation of NGF (stimulated by NFKB2:NFKB1 complex; PMID 27443914)
87. TGFB3 drives transcription or translation of TGFB3 (stimulated by STAT6; PMID 23087426)
88. NOS1 drives transcription or translation of NOS1 (stimulated by NFKB2:NFKB1 complex; PMID 27443914)
89. BDNF drives transcription or translation of BDNF (stimulated by STAT6; PMID 23087426)
90. TNF drives transcription or translation of TNF (stimulated by NFKB2:NFKB1 complex; PMID 27443914)
91. NGF drives transcription or translation of NGF (stimulated by STAT6; PMID 23087426)
92. IL6 drives transcription or translation of IL6 (stimulated by NFKB2:NFKB1 complex; PMID 27443914)
93. FGF2 drives transcription or translation of FGF2 (stimulated by STAT6; PMID 23087426)
94. (IL1A, IL1B) stimulates IL1R2:IL1R1 complex
95. IL1R2:IL1R1 complex stimulates NFKB2:NFKB1 complex (PMID 33510058)
96. IFNG stimulates IFNGR2:IFNGR1 complex
97. IFNGR2:IFNGR1 complex stimulates NFKB2:NFKB1 complex (PMID 33510058)
98. IFNGR2:IFNGR1 complex stimulates STAT1
99. IL10 stimulates IL10RB:IL10RA complex
100. IL10RB:IL10RA complex stimulates JAK1
101. IGF1 stimulates INSR
102. INSR stimulates IRS1
103. IRS1 stimulates [PI3K/AKT signaling] (stimulated by JAK1)
104. [PI3K/AKT signaling] -> AKT1 (dashed line; PMID 33510058)
105. AKT1 stimulates SLC2A1:SLC2A3 complex
106. AKT1 stimulates [Cell Survival] (PMID 23087426)
107. TNF stimulates TNFRSF1B:TNFRSF1A complex
108. TNFRSF1B:TNFRSF1A complex stimulates TRAF5 (PMID 17440456)
109. IL13:IL10:IL4 complex stimulates IL13RA1:IL4R complex (PMID 23087426)
110. IL13:IL10:IL4 complex -| (nitric oxide, IL1B, TNF, IL6) (PMID 33239064)
111. IL13RA1:IL4R complex stimulates STAT6 (PMID 23087426)
112. STAT6 -| NFKB2:NFKB1 complex
113. IL6:LIF:CNTF complex stimulates IL6ST:IL6R complex
114. IL6ST:IL6R complex stimulates JAK1
115. TGFB1:TGFB2:TGFB3 complex stimulates TGFBR2:TGFBR3:TGFBR1 complex
116. TGFBR2:TGFBR3:TGFBR1 complex stimulates SMAD2:SMAD3:SMAD4 complex (PMID 17440456)
117. ARC drives transcription or translation of ARC (stimulated by CREB1; PMID 11403878)
118. FOS drives transcription or translation of FOS (stimulated by CREB1; PMID 11403878)
119. NGF drives transcription or translation of NGF (stimulated by CREB1; PMID 11403878)
120. BDNF drives transcription or translation of BDNF (stimulated by CREB1; PMID 11403878)
121. BCL2 drives transcription or translation of BCL2 (stimulated by CREB1; PMID 11403878)
122. (BCL2, FOS, BDNF, NGF, ARC) -> ARC:BCL2:FOS:BDNF:NGF complex
123. ARC:BCL2:FOS:BDNF:NGF complex stimulates ([Cell survival], [Neuroprotection])
124. ARC:BCL2:FOS:BDNF:NGF complex -| [Apoptosis]
125. ARC:BCL2:FOS:BDNF:NGF complex stimulates [Long-term potentiation]
126. (STAT3, STAT6) stimulates LIF:LTA:IGF1:TGFB1:TGFB2:TGFB3:IL4:IL10 complex
127. LIF:LTA:IGF1:TGFB1:TGFB2:TGFB3:IL4:IL10 complex -> (IL6, IL13, LIF, CNTF, TGFB1, TGFB2, TGFB3, IL10, IL4, IGF1)
128. LIF:LTA:IGF1:TGFB1:TGFB2:TGFB3:IL4:IL10 complex -> NGF:BDNF:TGFB1:TGFB2:FGF2:TGFB3 complex
129. (STAT1, NFKB2, NFKB1) stimulates superoxide:IL1A:IL12A:IL12B:NOS1:2xIL1B:TNF complex
130. superoxide:IL1A:IL12A:IL12B:NOS1:2xIL1B:TNF complex -> (IL1A, IL1B, TNF, IFNG)
131. superoxide:IL1A:IL12A:IL12B:NOS1:2xIL1B:TNF complex -> (nitric oxide, IL1B, TNF, IL6)

Genes and proteins (140): IL13RA1, NFKB2, IL1R2, LIF, TRAF5, IL4, TNFRSF1B, IL4R, GFAP, IL6, SMAD2, NGF, IL1A, IL6ST, IFNG, TGFBR2, STAT3, TNFRSF1A, BDNF, TGFB1, LTA, IL13, IL10RB, JAK1, STAT1, TGFBR3, DAO, IL12A, SOCS3, STAT6, IL10RA, IRS1, AKT1, TGFB2, IL6R, SMAD3, IL1R1, TGFBR1, SMAD7, INSR, IL12B, FGF2, NOS1, TGFB3, IL1B, SMAD4, NFKB1, GRIN1, GRM8, GRIK4, GRIN2A, GRIK3, PPP1CC, GRIN2D, GRIK5, GRM7, CAMKK2, MAPK1, SHMT1, GLUL, CAMK4, PHGDH, GOT1, CAMK2A, LRRC8B, LRRC8E, LRRC8A, SRR, GRIN2C, SLC1A4, GRIA3, PSPH, GRIA4, GRIK2, GRIA2, GRM4, GRIN3B, PLCB2, PRKACA, PRKCG, ADCY1, LRRC8D, PSAT1, PRKCB, PLCB1, PPP1CB, SLC38A1, SLC6A9, CAMK2G, PDHA1, GRM1, ADCY3, PRKCA, MAPK3, CAMKK1, PLCB3, PPP1CA, NSMF, GRIN2B, SLC1A6, SHMT2, DLAT, DLD, ADCY8, DISC1, LRRC8C, SLC38A2, CFL1, TRPM4, PLCB4, CAMK2B, GRM2, GRIK1, CAMK2D, GRIA1, SLC1A1, CALM1, GRIN3A, GLS, GLS2, SLC17A6, SLC17A7, SLC38A5, SLC38A3, GRM5, SLC7A10, SLC2A1, SLC2A3, CNTF, TNF, IL10, IGF1, SLC1A2, SLC1A3, IFNGR2, IFNGR1, CREB1, ARC, BCL2, FOS

Metabolites: superoxide, NH3(+), LPS, H2O2, nitric oxide, Acetyl-CoA, glutamate, L-Aspartate, PHP, PP3, glutamine, 2-oxoglutarate, Mg²⁺, L-serine, H⁺, D-serine, cAMP, 1,3-diglycerides, Glycine, 3PG, 1,2-diglycerides, 3-Phosphoserine, pyruvate, NAD+, Ca²⁺, 2-ketoglutarate, NADH, glucose

This is the pathway: Neuroinflammation and glutamatergic signaling
Organism: Homo sapiens. WikiPathways WP5083.
Classified as: astrocyte; glial cell; signaling pathway pertinent to immunity; neuron; neuropsychiatric disease pathway; microglial cell; signaling pathway pertinent to the brain and nervous system

This pathway shows the relation between neuroinflammation and glutamatergic signaling. Pre-synaptic neurons release glutamate, which acts on various receptors (kainate, metabotropic, AMPA and NMDA), thereby regulating LTP, LDP, neuronal survival and proliferation. Glutamate retro-signaling negatively regulates its exocytotic release. The remainder of glutamate is taken up by astrocytes through EAAT1-4. Glutamine is generated from blood-derived glucose, transported to pre-synaptic neurons and converted into glutamate. Alternatively, glucose is converted into D-serine, which functions as co-agonist for NMDARs and is broken down by DAAO. CNS inflammation induces M1 and M2 microglia, which modulate neuronal and astrocyte function.

Linked pathways: Cell Survival; PI3K/AKT signaling; Cell survival; TCA cycle; Long-term potentiation; Glycolysis; MAPK Signaling Pathway; Apoptosis; Neuroprotection; Depolarisation; Long term depression
Diagram labels: Astrocyte; Glutamine-glutamate metabolism; Pre-synaptic neuron; D-Serine metabolism; Legend; GeneProduct; Data node for a gene or its product; Metabolite; Data node for a metabolite; Data node for a pathway; Pathway; Translocation; Vesicle release; mim-conversion; End-product of pathway; Protein biosynthesis; mim-stimulation; mim-catalysis; mim-inhibition; mim-transcription-translation; Pro-inflammatory factors; Anti-inflammatory factors; M2 Microglia; Resting Microglia; Peripheral macrophages, T cells, inflammatory markers; Post-synaptic neuron; M1 Microglia
Notes on components:
- NSMF: Synonym: Jacob
Literature for components:
- GFAP: PMID 25078115
- IL6: PMID 25078115, 33239064
- STAT3: PMID 33239064
- INSR: PMID 33510058
- [TCA cycle]: PMID 33050345
- [Long-term potentiation]: PMID 33050345
- PHGDH: PMID 23630460
- SLC1A4: PMID 29018191, 23630460
- 2-oxoglutarate: PMID 30459650
- SLC6A9: PMID 29018191
- 3PG: PMID 30459650
- CFL1: PMID 29898976
- pyruvate: PMID 30459650
- [Depolarisation]: PMID 30459650
- Ca²⁺: PMID 30459650
- SLC7A10: PMID 29018191
- IL1B: PMID 25078115, 33239064
- TNF: PMID 25078115, 33239064
- IL10: PMID 25078115, 33239064
- IFNG: PMID 25078115, 33239064
- CREB1: PMID 33050345
- SMAD7: PMID 17440456
- SOCS3: PMID 33510058
References:
- Tang Y et al. . PMID 25598354
- K Tanaka (2001) Alteration of second messengers during acute cerebral ischemia - adenylate cyclase, cyclic AMP-dependent protein kinase, and cyclic AMP response element binding protein Prog Neurobiol.. PMID 11403878
- Kim E et al. (2020) Deleterious Alteration of Glia in the Brain of Alzheimer's Disease Int J Mol Sci.. PMID 32932623
- Salvi V et al. (2017) Role of Atypical Chemokine Receptors in Microglial Activation and Polarization Front Aging Neurosci.. PMID 28603493
- Zhen Wei et al. (2021) Metabolism of Amino Acids in Cancer Front Cell Dev Biol.. PMID 33511116
- Eduardo E Benarroch (2018) Glutamatergic synaptic plasticity and dysfunction in Alzheimer disease: Emerging mechanisms Neurology. PMID 29898976
- Matthew P Parsons et al. (2014) Extrasynaptic NMDA receptor involvement in central nervous system disorders Neuron.. PMID 24742457
- S Beltrán-Castillo et al. (2017) D-serine released by astrocytes in brainstem regulates breathing response to CO 2 levels Nat Commun.. PMID 29018191
- Comer AL et al. (2020) The Inflamed Brain in Schizophrenia: The Convergence of Genetic and Environmental Risk Factors That Lead to Uncontrolled Neuroinflammation Front Cell Neurosci.. PMID 33061891
- Marion R Van Horn et al. (2013) D-serine as a gliotransmitter and its roles in brain development and disease Front Cell Neurosci.. PMID 23630460
- Guochuan E Tsai et al. (2010) Strategies to enhance N-methyl-D-aspartate receptor-mediated neurotransmission in schizophrenia, a critical review and meta-analysis Curr Pharm Des.. PMID 19909229
- Girling, K.D. et al. (2016) Neuroprotective strategies for NMDAR-mediated excitotoxicity in Huntington’s Disease Frontiers in Biology. DOI 10.1007/s11515-016-1425-z
- SP Gadani et al. (2013) Interleukin-4: A Cytokine to Remember J Immunol.. PMID 23087426
- Seth RB et al. (2007) Smads keep TABs on inflammation Nat Immunol.. PMID 17440456
- Yves Peeraer et al. (2004) How calcium inhibits the magnesium-dependent enzyme human phosphoserine phosphatase Eur J Biochem.. PMID 15291819
- Timothy V P Bliss et al. (2011) Long-term potentiation and long-term depression: a clinical perspective Clinics (Sao Paulo).. PMID 21779718
- Gasparini F et al. (2013) Metabotropic glutamate receptors for Parkinson's disease therapy Parkinsons Dis. PMID 23853735
- Giles E Hardingham et al. (2010) Synaptic versus extrasynaptic NMDA receptor signalling: implications for neurodegenerative disorders Nat Rev Neurosci.. PMID 20842175
- Sanah Sadiq et al. (2012) Metal toxicity at the synapse: presynaptic, postsynaptic, and long-term effects J Toxicol.. PMID 22287959
- Meng Xia et al. (2016) DISC1, astrocytes and neuronal maturation: a possible mechanistic link with implications for mental disorders J Neurochem.. PMID 27187935
- S Morgello et al. (1995) The human blood-brain barrier glucose transporter (GLUT1) is a glucose transporter of gray matter astrocytes Glia.. PMID 7615345
- Avila-Muñoz E et al. (2014) When astrocytes become harmful: functional and inflammatory responses that contribute to Alzheimer's disease Ageing Res Rev.. PMID 25078115
- Emanuela Colombo et al. (2016) Astrocytes: Key Regulators of Neuroinflammation Trends Immunol.. PMID 27443914
- Yu-Ying Mei et al. (2018) Astrocytic Regulation of Glutamate Transmission in Schizophrenia Front Psychiatry.. PMID 30459650
- Ding ZB et al. (2021) Astrocytes: a double-edged sword in neurodegenerative diseases Neural Regen Res.. PMID 33510058
- Bukke VN et al. (2020) The Dual Role of Glutamatergic Neurotransmission in Alzheimer's Disease: From Pathophysiology to Pharmacotherapy Int J Mol Sci.. PMID 33050345
- Hyuk Sung Kwon et al. (2020) Neuroinflammation in neurodegenerative disorders: the roles of microglia and astrocytes Transl Neurodegener.. PMID 33239064